Pathway figure: Recent Updates and Advances in the Association Between Vitamin D Deficiency and Risk of Thrombotic Disease
Paper: Recent Updates and Advances in the Association Between Vitamin D Deficiency and Risk of Thrombotic Disease. Amirhossein Faghih Ojaroodi, et al. Nutrients. 2025 Jan;17(1). PMC11722561, F1
Automatic matches of the figure's words to Homo sapiens gene names (unchecked): CRP, VIT, TF, TNF, IL6

Caption: (a) Vitamin D can play a role in reducing inflammation through the reduction in C-reactive protein (CRP), which is an acute phase protein, subsequently leading to a reduction in inflammation; (b) Vitamin D plays a role in reducing the expression of tissue factor (TF) through reducing the expression of microRNA-346 (Mir-346), which will reduce thrombosis; (c) Vitamin D, through the MAP kinase 38 signaling pathway, reduces the expression of inflammatory factors IL6 and tumor necrosis factor α (TNF-α), subsequently reducing inflammation
